Isoglutamate (cpd03304) in ModelSEED biochemistry

formula C5H8NO4, charge -1, mass 146.0; SMILES [NH3+]C(CC(=O)[O-])CC(=O)[O-]; InChIKey BBJIPMIXTXKYLZ-UHFFFAOYSA-M

Synonyms: 3-Aminopentanedioate; 3-Aminopentanedioic acid; 3-aminoglutarate; 3-aminopentanedioate; 3-aminopentanedioate(1-); 3-aminopentanoate; 3-ammoniopentanedioate; 3-azaniumylpentanedioate

KEGG C05574; MetaCyc CPD-14555; ChEBI 66948

Formed in:
- H2O + Formylisoglutamate <=> Isoglutamate (rxn06808)
- L-Glutamate <=> Isoglutamate (rxn40042, EC 5.4.3.9)